Caption: PGC1α regulation of NAD Biosynthesis. NAD+ is metabolized through three pathways. The salvage pathway recycles NAD+ after it is converted to NAM. The Priess-Handler Pathway creates NAD+ from nicotinic acid, and the de novo biosynthesis pathway metabolizes NAD+ from tryptophan. PGC1α expression upregulates the enzymes that comprise the de novo biosynthesis pathway. SIRT1 cleaves NAD to NAM to order to perform its actions, which include stimulation of PGC1α, creating a positive feedback loop. AKI reduces expression of PGC1α, SIRT1, and enzymes of the de novo NAD+ biosynthesis pathway with a resultant reduction in total NAD+. Abbreviations: : PGC1α - Peroxisome proliferator activated receptor gamma coactivator 1 alpha, NAD - nicotinamide adenine dinucleotide, NAM - niacinamide, SIRT - sirtuin, AKI - acute kidney injury, NMN - nicotinamide mononucleotide.
Paper: Targeting Energy Pathways in Kidney Disease: The Roles of Sirtuins, AMPK, and PGC1α. Amanda J. Clark, et al. Kidney Int. ;99(4):828-840. PMC7987711, F5
Pathway figure: Targeting Energy Pathways in Kidney Disease: The Roles of Sirtuins, AMPK, and PGC1A
